MNXR186492: reaction in the MetaNetX namespace

Reaction: glycolate + Halide = Haloacetates + H2O
Not balanced or not checked.
Compounds:
- glycolate (MNXM222; chebi:29805), C2H3O3, charge -1, SMILES O=C([O-])CO
- Halide (MNXM727919; seedM:cpd11684), *, charge 0, SMILES [*]
- Haloacetates (MNXM526188; seedM:cpd27227), C2H3O2*, charge 0, SMILES [*]CC(=O)O
- H2O (WATER; mnx:WATER), H2O, charge 0, SMILES [H]O[H]

The same reaction in each source database:
- ModelSEED rxn45767: H2O + Haloacetates = H+ + Glycolate + Halide
